Protein: BAG7
Species: Saccharomyces cerevisiae S288C
Database: Gene Ontology annotations (SGD)
Regulator gene: S000005660, GTPase-activating protein BAG7

Regulated targets (1):
- RHO1 (S000006369), Rho family GTPase RHO1: target of GTPase activator activity, direct assay, PMID 11591390; target of GTPase activator activity, direct assay, PMID 12207708
